Category: ECM-Receptor
Organism: Homo sapiens
Source: CellChatDB, category

Members (60):
AGRN, CD36, CD44, CD47, CHAD, COL1A1, COL1A2, COL2A1, COL4A1, COL4A2, COL4A3, COL4A4, COL4A5, COL4A6, COL6A1, COL6A2, COL6A3, COL6A5, COL6A6, COL9A1, COL9A2, COL9A3, COMP, DAG1, DMP1, DSPP, FN1, GP6, HSPG2, IBSP, LAMA1, LAMA2, LAMA3, LAMA4, LAMA5, LAMB1, LAMB2, LAMB3, LAMC1, LAMC2, LAMC3, LRP8, PLAUR, RELN, SDC1, SDC4, SV2A, SV2B, SV2C, THBS1
THBS2, THBS3, THBS4, TNC, TNN, TNR, TNXB, VLDLR, VTN, VWF